# Myo7a-Myrip-Rab27a complex
Organism: Mus musculus
Source: CORUM 5.0

Subunits:
- Myo7a
- Myrip
- Rab27a